MNXR167921: reaction in the MetaNetX namespace

Reaction: dodecanoyl-CoA + 1-O-hexadecyl-2-acetyl-sn-glycerol = 1-O-hexadecyl-2-acetyl-3-dodecanoyl-sn-glycerol + CoA
Mass and charge balanced.
Compounds:
- dodecanoyl-CoA (MNXM1092909; chebi:57375), C33H54N7O17P3S, charge -4, SMILES CCCCCCCCCCCC(=O)SCCNC(=O)CCNC(=O)[C@H](O)C(C)(C)COP(=O)([O-])OP(=O)([O-])OC[C@H]1O[C@@H](N2C=NC3=C2N=CN=C3N)[C@H](O)[C@@H]1OP(=O)([O-])[O-]
- 1-O-hexadecyl-2-acetyl-sn-glycerol (MNXM145538; chebi:75936), C21H42O4, charge 0, SMILES CCCCCCCCCCCCCCCCOC[C@H](CO)OC(C)=O
- 1-O-hexadecyl-2-acetyl-3-dodecanoyl-sn-glycerol (MNXM146837; chebi:77681), C33H64O5, charge 0, SMILES CCCCCCCCCCCCCCCCOC[C@H](COC(=O)CCCCCCCCCCC)OC(C)=O
- CoA (MNXM727276; chebi:57287), C21H32N7O16P3S, charge -4, SMILES CC(C)(COP(=O)([O-])OP(=O)([O-])OC[C@H]1O[C@@H](N2C=NC3=C2N=CN=C3N)[C@H](O)[C@@H]1OP(=O)([O-])[O-])[C@@H](O)C(=O)NCCC(=O)NCCS

The same reaction in each source database:
- Rhea 41039: 1-O-hexadecyl-2-acetyl-sn-glycerol + dodecanoyl-CoA = 1-O-hexadecyl-2-acetyl-3-dodecanoyl-sn-glycerol + CoA
